ORM1 (orosomucoid 1)
Signalling relations curated in SPIKE. Organism: Homo sapiens.

Upstream: CEBPB activates (+) ORM1 by transcription regulation [Chiu 2002, PMID 12167624]
Interacts with: SERPINE1 (IP) [PMID 16272158, 16713569]